Compound: Furamizole
KEGG compound C14304
Also called: 5-[1-(2-Furanyl)-2-(5-nitro-2-furanyl)ethenyl]-1,3,4-oxadiazol-2-amine; NF 161

## Properties
  Formula: C12H8N4O5
  Exact mass: 288.0495
  Mol weight: 288.22

## Cross-references
  CAS: 17505-25-8
  PubChem: 17395304
  NIKKAJI: J38.374K
